WB:WBGene00000256
GO-CAM causal activity model. Organism: Caenorhabditis elegans.

Activities:
1. structural constituent of cuticle, enabled by bli-6 [evidence: GO_REF:0000002]
   part of: cuticle development involved in collagen and cuticulin-based cuticle molting cycle [PMID 3744028]

Gene products: bli-6